Reaction: 4-hydroxymuconic-semialdehyde:NAD+ oxidoreductase
KEGG reaction R05236

[Equation]
cis,cis-4-Hydroxymuconic semialdehyde + NAD+ + H2O <=> 2-Maleylacetate + NADH + H+

[Compounds]
- H2O (C00001, H2O)
- NAD+ (C00003, C21H28N7O14P2)
- NADH (C00004, C21H29N7O14P2)
- H+ (C00080, H)
- 2-Maleylacetate (C02222, C6H6O5)
- cis,cis-4-Hydroxymuconic semialdehyde (C06603, C6H6O4)

[Substrate-product pairs]
- NAD+ / NADH (RC00001)
- 2-Maleylacetate / cis,cis-4-Hydroxymuconic semialdehyde (RC02451)

[Pathways]
- Chlorocyclohexane and chlorobenzene degradation (map00361)
- Microbial metabolism in diverse environments (map01120)

[Enzymes]
- 4-hydroxymuconic-semialdehyde dehydrogenase (EC 1.2.1.61)

[Cross-references]
- RHEA: 22423
